Caption: DNA vaccine mechanism for induction of cell-mediated and humoral immunity. The DNA-Nanoparticles (NPs) vaccine is administered through one of many routes, such as intramuscular, intravenous, intradermal, subcutaneous, intraperitoneal or oral, and transfects target cells, delivering the DNA payload to the cytosol. The DNA molecules translocate across the nuclear membrane, initiating gene transcription and subsequent synthesis of the encoded proteins. Antigen-presenting cells (APCs) are of primary importance for processing and presenting antigens to lymphocytes for the induction of robust immune responses. Specifically, APCs present antigens on major histocompatibility complex (MHC) I molecules either following direct transfection of the DNA vaccine or through cross-presentation from other cells, such as APC phagocytosis of transfected apoptotic or necrotic bodies. APCs also present antigens on MHC II molecules when transfected cells secrete the encoded proteins which are then endocytosed by APCs. APCs then can activate naive T cells by presenting antigens through the use of MHC I and T cell receptors (TCR), stimulating antigen-specific T-cell immune responses. Alternatively, through the MHC II pathway, processed antigens are presented to CD4 T cells, which mediate the induction of B cell responses that are capable of stimulating antigen-specific antibody-mediated immunity. Adapted from [], which is an Open Access article distributed under the terms of the Creative Commons Attribution-NonCommercial-NoDerivatives License (http://creativecommons.org/licenses/by-nc-nd/4.0/)
Paper: Engineered Nanodelivery Systems to Improve DNA Vaccine Technologies. Michael Lim, et al. Pharmaceutics. 2020 Jan;12(1):30. PMC7022884, F1
Pathway figure: DNA vaccine mechanism for induction of cell-mediated and humoral immunity
